Control of ABA Signaling and Crosstalk with Other Hormones by the Selective Degradation of Pathway Components
Control of ABA Signaling and Crosstalk with Other Hormones by the Selective Degradation of Pathway Components. Agnieszka Sirko, et al. Int J Mol Sci. 2021 May;22(9):4638. PMC8125534, F5

Interplay of autophagy with ABA–cytokinin crosstalk (a) and ABA–brassinosteroid crosstalk (b). Yellow arrows mark CK and BR signals. Elements of the CK signaling pathway (AHK, histidine kinase receptor(s); AHP, histidine phosphotransfer protein(s)) and BR signaling pathway (BRI1, leucine-rich repeat receptor-like kinase family; BSU1/BAK1, protein kinases; BIN2, GSK3-like kinase; BES1, transcription factor) are marked in panels A and B, respectively. See text for further details.

Candidate Homo sapiens genes, from OCR of the figure and alias matching: NBR1, BAK1, BIN2, ARRB1, ARRB2, DDX41, RORC, UBQLN2, UBQLN1, RPS6KB2
